glucosylglycerol biosynthesis (MetaCyc pathway; reactions matched in BKMS-react)

- phosphoglucosamine mutase (EC 5.4.2.10) [Escherichia coli K-12 glmM; Bacillus subtilis subsp. subtilis str. 168 glmM]; phosphoglucomutase (alpha-D-glucose-1,6-bisphosphate-dependent) (EC 5.4.2.2) [Homo sapiens PGM1, PGM2; Mus musculus Pgm1, Pgm2; Saccharomyces cerevisiae S288C PGM1, PGM2; Escherichia coli K-12 pgm; Arabidopsis thaliana At1g23190, At1g70730, PGMP; Bacillus subtilis subsp. subtilis str. 168 pgcA]; phosphoacetylglucosamine mutase (EC 5.4.2.3) [Homo sapiens PGM3; Mus musculus Pgm3; Saccharomyces cerevisiae S288C PCM1; Arabidopsis thaliana DRT101]; phosphoglucomutase (glucose-cofactor) (EC 5.4.2.5); phosphomannomutase (EC 5.4.2.8) [Homo sapiens PMM1, PMM2; Mus musculus Pmm1, Pmm2; Saccharomyces cerevisiae S288C SEC53; Escherichia coli K-12 manB; Arabidopsis thaliana PMM]: alpha-D-glucose 1-phosphate = D-glucose 6-phosphate
   note: natural substrates
   ids: KEGG R08639; MetaCyc PHOSPHOGLUCMUT-RXN,RXN-16999; SABIO-RK 12817,7674; BRENDA BR18,BS1162
- glucose-1-phosphate thymidylyltransferase (EC 2.7.7.24) [Escherichia coli K-12 rfbA, rffH; Bacillus subtilis subsp. subtilis str. 168 rmlA]; glucose-1-phosphate adenylyltransferase (EC 2.7.7.27) [Escherichia coli K-12 glgC; Arabidopsis thaliana ADG2, APL2, APL3, At2g21590, APS1; Bacillus subtilis subsp. subtilis str. 168 glgC]; UTP-glucose-1-phosphate uridylyltransferase (EC 2.7.7.9) [Homo sapiens UGP2; Mus musculus Ugp2; Saccharomyces cerevisiae S288C UGP1, YHL012W; Escherichia coli K-12 galF, galU; Arabidopsis thaliana GLCNAC1PUT2, UGP1, UGP2, UGP3; Bacillus subtilis subsp. subtilis str. 168 gtaB, yngB, ytdA]: ATP + alpha-D-glucose 1-phosphate = diphosphate + ADP-alpha-D-glucose
   note: natural substrates
   ids: KEGG R00948; MetaCyc GLUC1PADENYLTRANS-RXN; SABIO-RK 1262,9396; BRENDA BR47873
- glucosylglycerol 3-phosphatase (EC 3.1.3.69): 2-O-(alpha-D-glucosyl)-sn-glycerol-3-phosphate + H2O = 2-O-(alpha-D-glucopyranosyl)glycerol + phosphate
   note: natural substrates
   ids: KEGG R05791; MetaCyc 3.1.3.69-RXN; BRENDA BR19200
- glycerol 2-dehydrogenase (NADP+) (EC 1.1.1.156) [Saccharomyces cerevisiae S288C GCY1]; indole-3-acetaldehyde reductase (NADPH) (EC 1.1.1.191); alcohol dehydrogenase (NADP+) (EC 1.1.1.2) [Homo sapiens AKR1A1, AKR7A3; Mus musculus Akr1a1; Saccharomyces cerevisiae S288C ADH6, ADH7, YPR1; Escherichia coli K-12 ahr, dkgA, dkgB, gpr, yahK, yeaE, yqhD]; aldose reductase (EC 1.1.1.21) [Homo sapiens AKR1B1; Mus musculus Akr1b7, Akr1b8, Akr1b1; Saccharomyces cerevisiae S288C GRE3]; sn-glycerol-1-phosphate dehydrogenase (EC 1.1.1.261) [Bacillus subtilis subsp. subtilis str. 168 egsA]; glucose-6-phosphate dehydrogenase (NADP+) (EC 1.1.1.49) [Homo sapiens G6PD; Mus musculus G6pdx, G6pd2; Saccharomyces cerevisiae S288C ZWF1; Escherichia coli K-12 zwf; Arabidopsis thaliana G6PD1, G6PD2, G6PD3, G6PD5, G6PD6; Bacillus subtilis subsp. subtilis str. 168 zwf]; glycerol-3-phosphate dehydrogenase (NAD+) (EC 1.1.1.8) [Homo sapiens GPD1L, GPD1; Mus musculus Gpd1l, Gpd1; Saccharomyces cerevisiae S288C GPD1, GPD2; Arabidopsis thaliana DHAPRD, GLY1, At3g07690, GPDHC1]; glycerol-3-phosphate dehydrogenase [NAD(P)+] (EC 1.1.1.94) [Escherichia coli K-12 gpsA; Bacillus subtilis subsp. subtilis str. 168 gpsA]; trans-1,2-dihydrobenzene-1,2-diol dehydrogenase (EC 1.3.1.20) [Homo sapiens AKR1C1, AKR1C2, DHDH; Mus musculus Dhdh]: sn-glycerol 1-phosphate + NADP+ = glycerone phosphate + NADPH + H+
   note: NAD+ (see R00842); see NADH (R05679); natural substrates
   ids: KEGG R00844,R05680; MetaCyc 1.1.1.261-RXN,GLYC3PDEHYDROGBIOSYN-RXN; SABIO-RK 1184,5276; BRENDA BR22612,BR29350
- alcohol dehydrogenase (EC 1.1.1.1) [Homo sapiens ADH1A, ADH1B, ADH1C, ADH6, ADH7, ADH5; Mus musculus Adh1, Adh7, Adh5; Saccharomyces cerevisiae S288C ADH1, ADH2, ADH3, ADH4, ADH5, SFA1; Escherichia coli K-12 yiaY, adhE, adhP, eutG, frmA; Arabidopsis thaliana ADH1, At1g22430, At1g22440, At1g32780, At1g64710, At4g22110, At5g24760, At5g42250, ADH2]; sn-glycerol-1-phosphate dehydrogenase (EC 1.1.1.261) [Bacillus subtilis subsp. subtilis str. 168 egsA]; glycerol-3-phosphate dehydrogenase (NAD+) (EC 1.1.1.8) [Homo sapiens GPD1L, GPD1; Mus musculus Gpd1l, Gpd1; Saccharomyces cerevisiae S288C GPD1, GPD2; Arabidopsis thaliana DHAPRD, GLY1, At3g07690, GPDHC1]; glycerol-3-phosphate dehydrogenase [NAD(P)+] (EC 1.1.1.94) [Escherichia coli K-12 gpsA; Bacillus subtilis subsp. subtilis str. 168 gpsA]; glycerol-3-phosphate dehydrogenase (EC 1.1.5.3) [Homo sapiens GPD2; Mus musculus Gpd2; Saccharomyces cerevisiae S288C GUT2; Escherichia coli K-12 glpA, glpB, glpD; Arabidopsis thaliana SDP6; Bacillus subtilis subsp. subtilis str. 168 glpD]: sn-glycerol 1-phosphate + NAD+ = glycerone phosphate + NADH + H+
   note: NADP+ (ec 1.1.1.94, see R00844); see R05680 (NADPH); natural substrates
   ids: KEGG R00842,R05679; MetaCyc 1.1.1.261-RXN_WOP,1.1.1.8-RXN,GLYC3PDEHYDROGBIOSYN-RXN_WOP; SABIO-RK 1183,5275; BRENDA BR22612_WOP,BR29339,BS373321
- glucosylglycerol-phosphate synthase (EC 2.4.1.213): ADP-alpha-D-glucose + sn-glycerol 3-phosphate = 2-(alpha-D-glucopyranosyl)-sn-glycerol 3-phosphate + ADP
   note: natural substrates
   ids: KEGG R05328; MetaCyc 2.4.1.213-RXN; BRENDA BR37043
Gene names in square brackets are Swiss-Prot proteins with that EC number.